Organism: Arabidopsis thaliana
EC: 1.1.1.267

Reactions catalysed
1-Deoxy-D-xylulose 5-phosphate => 2-C-methyl-D-erythritol 4-phosphate
1-Deoxy-D-xylulose 5-phosphate + NADPH + Hydrogen Ion => 2-C-methyl-D-erythritol 4-phosphate + NADP

Function
Enzyme of the plastid non-mevalonate pathway for isoprenoid biosynthesis that catalyzes the NADP-dependent rearrangement and reduction of 1-deoxy-D-xylulose-5-phosphate (DXP) to 2-C-methyl-D-erythritol 4-phosphate (MEP). Required for chloroplast development.

Enzyme or complex: 1-Deoxy-D-xylulose 5-phosphate reductoisomerase, chloroplastic (1-deoxy-D-xylulose 5-phosphate reductoisomerase, chloroplastic, DXR, UniProt Q9XFS9)